A compound

Properties
- Formula: C13H21NO2S
- Exact mass: 255.1293
- Mol weight: 255.38

Classification
- Narcotics and psychotropics in Japan [br08308.html] > Narcotics by Cabinet Order Article 1 (163 substances)

The compound described above: 2,5-Dimethoxy-4-propylthiophenethylamine
KEGG compound C22737
Also called: 2C-T-7

Cross-references
- CAS: 207740-26-9
- PubChem: 497620092
